Caffeine (part 2 of 3)
Homo sapiens, Comparative Toxicogenomics Database, MeSH D002110

Caffeine results in increased cleavage of protein:
- MAP1LC3B (PMID 30555576)
- PARP1 (PMID 21229324)

Caffeine results in increased expression of protein modified form:
- MAPK1, MAPK3 (PMID 21081844)

Caffeine affects the activity of protein:
- ATR (PMID 11507241)

Caffeine affects the expression of protein:
- PFKM (PMID 25486098)

Caffeine results in decreased methylation of promoter:
- STAR (PMID 22100783)

Interactions in context:
- 2-(4-(2-carboxyethyl)phenethylamino)-5'-N-ethylcarboxamidoadenosine inhibits the reaction [Caffeine results in decreased expression of ADORA2A mRNA] (PMID 26367767)
- 2-(4-(2-carboxyethyl)phenethylamino)-5'-N-ethylcarboxamidoadenosine inhibits the reaction [Caffeine results in decreased expression of ADORA2A protein] (PMID 26367767)
- ADORA2A polymorphism affects the susceptibility to Caffeine (PMID 18305461, 21950736)
- ADORA2A polymorphism results in increased susceptibility to Caffeine (PMID 12825092, 16221767)
- ADORA2A SNP results in increased susceptibility to Caffeine (PMID 20520601)
- ADORA2B mutant form inhibits the reaction [Caffeine results in decreased expression of and results in decreased activity of HSD11B2 protein] (PMID 22701600)
- ADORA2B mutant form inhibits the reaction [Caffeine results in decreased expression of HSD11B2 mRNA] (PMID 22701600)
- 2-(4-morpholinyl)-8-phenyl-4H-1-benzopyran-4-one inhibits the reaction [Caffeine results in increased phosphorylation of AKT1 protein] (PMID 18201823)
- AKT1 results in decreased susceptibility to Caffeine (PMID 21561856)
- Caffeine inhibits the reaction [INS protein results in increased phosphorylation of AKT1 protein] (PMID 21081844)
- Wortmannin inhibits the reaction [Caffeine results in increased phosphorylation of AKT1 protein] (PMID 18201823)
- [Ephedrine co-treated with Caffeine] results in increased expression of APOA1 protein (PMID 16324916)
- [Ephedrine co-treated with Caffeine] results in decreased expression of APOA2 protein (PMID 16324916)
- [Ephedrine co-treated with Caffeine] results in decreased expression of APOB protein (PMID 16324916)
- [Ephedrine co-treated with Caffeine co-treated with Pioglitazone] results in increased expression of APOC1 protein (PMID 16324916)
- [Ephedrine co-treated with Caffeine co-treated with Pioglitazone] results in decreased expression of APOC2 protein (PMID 16324916)
- [Ephedrine co-treated with Caffeine co-treated with Pioglitazone] results in decreased expression of APOC3 protein (PMID 16324916)
- Caffeine inhibits the reaction [Acetaminophen results in increased phosphorylation of ATM protein] (PMID 33971260)
- Caffeine inhibits the reaction [dorsomorphin results in increased phosphorylation of ATM protein] (PMID 23274516)
- Caffeine inhibits the reaction [Doxorubicin results in increased activity of ATM protein] (PMID 22927544)
- Caffeine inhibits the reaction [Doxorubicin results in increased phosphorylation of and results in decreased activity of ATM protein] (PMID 18347191)
- Caffeine inhibits the reaction [Genistein results in increased phosphorylation of ATM protein] (PMID 19038232)
- Caffeine inhibits the reaction [kaempferol results in increased phosphorylation of ATM protein] (PMID 19028473)
- Caffeine inhibits the reaction [polyhexamethyleneguanidine results in increased phosphorylation of ATM protein] (PMID 31168028)
- Caffeine inhibits the reaction [Resveratrol results in increased activity of [ATM protein co-treated with ATR protein]] (PMID 15975956)
- Caffeine inhibits the reaction [[Resveratrol results in increased activity of [ATM protein co-treated with ATR protein]] results in increased activity of [CHEK1 protein co-treated with CHEK2 protein]] (PMID 15975956)
- [[Caffeine results in decreased activity of ATR protein] co-treated with [Caffeine results in decreased activity of ATM protein]] results in decreased susceptibility to Acrylamide (PMID 20734998)
- Caffeine inhibits the reaction [Hydroxyurea promotes the reaction [ATR protein results in increased phosphorylation of and results in increased activity of CHEK1 protein]] (PMID 18158334)
- Caffeine inhibits the reaction [kaempferol results in increased expression of BBC3 protein] (PMID 19028473)
- 2-(4-(2-carboxyethyl)phenethylamino)-5'-N-ethylcarboxamidoadenosine inhibits the reaction [Caffeine results in increased expression of BECN1 protein] (PMID 30555576)
- 3-methyladenine inhibits the reaction [Caffeine results in increased expression of BECN1 protein] (PMID 30555576)
- Sirolimus promotes the reaction [Caffeine results in increased expression of BECN1 protein] (PMID 30555576)
- SIRT3 protein promotes the reaction [Caffeine results in increased expression of BECN1 protein] (PMID 30555576)
- Caffeine inhibits the reaction [Silybin results in increased cleavage of BID protein] (PMID 16777994)
- [Nocodazole co-treated with Caffeine] results in increased expression of BUB1 protein modified form (PMID 21670593)
- [Caffeine co-treated with Alprazolam] promotes the reaction [Calcium results in increased activity of CAPN1 protein] (PMID 19490937)
- Caffeine inhibits the reaction [Silybin results in increased cleavage of and results in increased activity of CASP2 protein] (PMID 16777994)
- [Caffeine co-treated with Alprazolam] results in increased cleavage of CASP3 protein (PMID 19490937)
- Caffeine inhibits the reaction [Oxidopamine results in increased activity of CASP3 protein] (PMID 18201823)
- Caffeine inhibits the reaction [Silybin results in increased cleavage of and results in increased activity of CASP3 protein] (PMID 16777994)
- Caffeine promotes the reaction [[Doxorubicin co-treated with Nocodazole co-treated with Hydroxyurea] results in increased cleavage of CASP3 protein] (PMID 31597699)
- Caffeine results in increased cleavage of and results in increased expression of CASP3 protein (PMID 16522534)
- NOTCH1 protein mutant form inhibits the reaction [Caffeine promotes the reaction [[Doxorubicin co-treated with Nocodazole co-treated with Hydroxyurea] results in increased cleavage of CASP3 protein]] (PMID 31597699)
- Caffeine inhibits the reaction [Silybin results in increased cleavage of and results in increased activity of CASP9 protein] (PMID 16777994)
- Caffeine results in increased cleavage of and results in increased expression of CASP9 protein (PMID 16522534)
- Caffeine inhibits the reaction [Genistein results in increased expression of CCNB1 protein] (PMID 19038232)
- Caffeine inhibits the reaction [CDC25C protein binds to YWHAQ protein] (PMID 11835680)
- Caffeine inhibits the reaction [Resveratrol results in increased phosphorylation of CDC25C protein] (PMID 15975956)
- Caffeine inhibits the reaction [Genistein results in increased phosphorylation of CDK1 protein] (PMID 19038232)
- Caffeine inhibits the reaction [Resveratrol results in increased phosphorylation of CDK1 protein] (PMID 15975956)
- Caffeine results in decreased phosphorylation of and results in increased activity of CDK1 protein (PMID 11835680)
- 2-(4-(2-carboxyethyl)phenethylamino)-5'-N-ethylcarboxamidoadenosine inhibits the reaction [Caffeine inhibits the reaction [2,2'-azobis(2-amidinopropane) results in increased expression of CDKN1A protein]] (PMID 30555576)
- 3-methyladenine inhibits the reaction [Caffeine inhibits the reaction [2,2'-azobis(2-amidinopropane) results in increased expression of CDKN1A protein]] (PMID 30555576)
- Caffeine inhibits the reaction [2,2'-azobis(2-amidinopropane) results in increased expression of CDKN1A protein] (PMID 30555576)
- Caffeine inhibits the reaction [Cytarabine results in increased expression of CDKN1A protein] (PMID 17977830)
- Caffeine inhibits the reaction [Decitabine results in increased expression of CDKN1A protein] (PMID 18223691)
- Caffeine inhibits the reaction [dorsomorphin results in increased expression of CDKN1A protein] (PMID 23274516)
- Caffeine inhibits the reaction [Doxorubicin results in increased expression of CDKN1A protein] (PMID 18347191, 22927544)
- Caffeine inhibits the reaction [entinostat results in increased expression of CDKN1A protein] (PMID 18223691)
- Caffeine inhibits the reaction [Oxaliplatin results in increased expression of CDKN1A protein] (PMID 19735649)
- [PARP1 protein results in decreased susceptibility to Caffeine] promotes the reaction [N-(oxo-5,6-dihydrophenanthridin-2-yl)-N,N-dimethylacetamide hydrochloride results in increased expression of CDKN1A mRNA] (PMID 21840268)
- Sirolimus promotes the reaction [Caffeine inhibits the reaction [2,2'-azobis(2-amidinopropane) results in increased expression of CDKN1A protein]] (PMID 30555576)
- SIRT3 protein promotes the reaction [Caffeine inhibits the reaction [2,2'-azobis(2-amidinopropane) results in increased expression of CDKN1A protein]] (PMID 30555576)
- Caffeine inhibits the reaction [Carmustine results in increased phosphorylation of and results in increased activity of CHEK1 protein] (PMID 19261750)
- Caffeine inhibits the reaction [Resveratrol results in increased activity of [CHEK1 protein co-treated with CHEK2 protein]] (PMID 15975956)
- xanthatin inhibits the reaction [Caffeine results in increased phosphorylation of CHEK1 protein] (PMID 29074359)
- Caffeine inhibits the reaction [dorsomorphin results in increased phosphorylation of CHEK2 protein] (PMID 23274516)
- Caffeine inhibits the reaction [Genistein results in increased phosphorylation of CHEK2 protein] (PMID 19038232)
- Caffeine inhibits the reaction [Silybin results in increased phosphorylation of CHEK2 protein] (PMID 16777994)
- Caffeine promotes the reaction [Aphidicolin promotes the reaction [PRKDC protein results in increased phosphorylation of and results in increased activity of CHEK2 protein]] (PMID 18158334)
- [Caffeine co-treated with Alprazolam] results in increased secretion of CTSB protein (PMID 19490937)
- Caffeine inhibits the reaction [kaempferol affects the localization of CYCS protein] (PMID 19028473)
- Ciprofloxacin inhibits the reaction [CYP1A2 protein results in decreased methylation of Caffeine] (PMID 11145498)
- CYP1A2 protein affects the metabolism of Caffeine (PMID 1302044, 14586384, 14586387)
- CYP1A2 protein affects the metabolism of Caffeine metabolite (PMID 1302044)
- CYP1A2 protein binds to and affects the metabolism of Caffeine (PMID 15659567, 15856409)
- CYP1A2 protein binds to and results in increased metabolism of Caffeine (PMID 31132250)
- [CYP1A2 protein binds to and results in increased metabolism of Caffeine] which results in increased chemical synthesis of 1,3,7-trimethyluric acid (PMID 31132250)
- [CYP1A2 protein binds to and results in increased metabolism of Caffeine] which results in increased chemical synthesis of 1,7-dimethylxanthine (PMID 31132250)
- [CYP1A2 protein binds to and results in increased metabolism of Caffeine] which results in increased chemical synthesis of Theobromine (PMID 31132250)
- [CYP1A2 protein binds to and results in increased metabolism of Caffeine] which results in increased chemical synthesis of Theophylline (PMID 31132250)
- CYP1A2 protein binds to Caffeine (PMID 9334905)
- CYP1A2 protein results in decreased methylation of Caffeine (PMID 11145498, 12433797)
- CYP1A2 protein results in increased metabolism of Caffeine (PMID 11907490, 19215233, 20716633)
- [CYP1A2 protein results in increased metabolism of Caffeine] which results in increased chemical synthesis of 1,7-dimethylxanthine (PMID 19215233)
- GH1 protein promotes the reaction [CYP1A2 protein results in increased metabolism of Caffeine] (PMID 11907490)
- Resveratrol promotes the reaction [CYP1A2 protein results in increased metabolism of Caffeine] (PMID 20716633)
- rofecoxib inhibits the reaction [CYP1A2 protein results in increased metabolism of Caffeine] (PMID 16934051)
- CYP2A6 protein affects the metabolism of and results in increased activity of Caffeine metabolite (PMID 12505289)
- CYP2A6 protein results in increased metabolism of Caffeine (PMID 17916905)
- CYP2D6 protein affects the metabolism of Caffeine (PMID 15199075)
- CYP2E1 protein affects the metabolism of Caffeine (PMID 1302044, 14586387)
- DRD2 polymorphism affects the susceptibility to Caffeine (PMID 18305461)
- N-(2-(4-bromocinnamylamino)ethyl)-5-isoquinolinesulfonamide inhibits the reaction [Caffeine results in increased phosphorylation of GSK3B protein] (PMID 21229324)
- Caffeine inhibits the reaction [4-(N-methyl-N-nitrosamino)-1-(3-pyridyl)-1-butanone results in increased phosphorylation of H2AX protein] (PMID 26231820)
- Caffeine inhibits the reaction [Resveratrol results in increased phosphorylation of H2AX protein] (PMID 15975956)
- Caffeine inhibits the reaction [riccardin D results in increased phosphorylation of H2AX protein] (PMID 24069304)
- Caffeine inhibits the reaction [Silybin results in increased phosphorylation of H2AX protein] (PMID 16777994)
- Caffeine promotes the reaction [Acetaminophen results in increased expression of H2AX protein] (PMID 33971260)
- Caffeine promotes the reaction [Benzo(a)pyrene results in increased phosphorylation of H2AX protein] (PMID 20888899)
- 2-(4-(2-carboxyethyl)phenethylamino)-5'-N-ethylcarboxamidoadenosine inhibits the reaction [Caffeine results in increased expression of HMGCR mRNA] (PMID 30825513)
- Colforsin inhibits the reaction [Caffeine results in increased expression of HMGCR mRNA] (PMID 30825513)
- Resveratrol inhibits the reaction [Caffeine results in increased expression of HMGCR mRNA] (PMID 30825513)
- 2-(4-(2-carboxyethyl)phenethylamino)-5'-N-ethylcarboxamidoadenosine inhibits the reaction [Caffeine results in increased expression of HMGCS1 mRNA] (PMID 30825513)
- Colforsin inhibits the reaction [Caffeine results in increased expression of HMGCS1 mRNA] (PMID 30825513)
- Resveratrol inhibits the reaction [Caffeine results in increased expression of HMGCS1 mRNA] (PMID 30825513)
- Caffeine results in decreased expression of and results in decreased activity of HSD11B2 protein (PMID 22701600)
- Colforsin inhibits the reaction [Caffeine results in decreased expression of and results in decreased activity of HSD11B2 protein] (PMID 22701600)
- Colforsin inhibits the reaction [Caffeine results in decreased expression of HSD11B2 mRNA] (PMID 22701600)
- 2-(4-(2-carboxyethyl)phenethylamino)-5'-N-ethylcarboxamidoadenosine inhibits the reaction [Caffeine results in decreased expression of LEP mRNA] (PMID 26367767)
- Colforsin inhibits the reaction [Caffeine results in decreased expression of LEP mRNA] (PMID 26367767)
- 2-(4-(2-carboxyethyl)phenethylamino)-5'-N-ethylcarboxamidoadenosine inhibits the reaction [Caffeine results in increased cleavage of MAP1LC3B protein] (PMID 30555576)
- 3-methyladenine inhibits the reaction [Caffeine results in increased cleavage of MAP1LC3B protein] (PMID 30555576)
- Sirolimus promotes the reaction [Caffeine results in increased cleavage of MAP1LC3B protein] (PMID 30555576)
- SIRT3 protein promotes the reaction [Caffeine results in increased cleavage of MAP1LC3B protein] (PMID 30555576)
- Caffeine inhibits the reaction [Resveratrol results in increased expression of MICA protein] (PMID 23445485)
- Caffeine inhibits the reaction [[Decitabine results in decreased methylation of MICB promoter] which results in increased expression of MICB protein] (PMID 18395517, 18395517)
- NAT2 gene polymorphism affects the metabolism of Caffeine (PMID 24221535)
- NAT2 protein affects the metabolism of Caffeine (PMID 14586384, 14586387, 14747882)
- NAT2 protein results in increased acetylation of Caffeine (PMID 15558239)
- [Caffeine co-treated with Alprazolam] results in increased activity of PARP1 protein (PMID 19490937)
- Caffeine promotes the reaction [Capsaicin results in increased cleavage of and results in increased activity of PARP1 protein] (PMID 22226932)
- Caffeine results in increased cleavage of and results in increased expression of PARP1 protein (PMID 16522534)
- PARP1 protein results in decreased susceptibility to Caffeine (PMID 21840268)
- [Caffeine results in increased activity of RYR1 protein] which affects the localization of Calcium (PMID 21485675)
- RYR1 gene mutant form results in increased susceptibility to Caffeine (PMID 19191329)
- RYR1 protein mutant form results in increased susceptibility to Caffeine (PMID 14641996, 15210166, 18719443)
- RYR1 protein polymorphism affects the reaction [Caffeine results in increased secretion of Calcium] (PMID 16372898)
- 2-(4-(2-carboxyethyl)phenethylamino)-5'-N-ethylcarboxamidoadenosine inhibits the reaction [Caffeine results in decreased expression of SIRT1 mRNA] (PMID 30825513)
- Colforsin inhibits the reaction [Caffeine results in decreased expression of SIRT1 mRNA] (PMID 30825513)
- Resveratrol inhibits the reaction [Caffeine results in decreased expression of SIRT1 mRNA] (PMID 30825513)
- 2-(4-(2-carboxyethyl)phenethylamino)-5'-N-ethylcarboxamidoadenosine inhibits the reaction [Caffeine inhibits the reaction [2,2'-azobis(2-amidinopropane) results in decreased expression of SIRT3 protein]] (PMID 30555576)
- Caffeine inhibits the reaction [2,2'-azobis(2-amidinopropane) results in decreased expression of SIRT3 protein] (PMID 30555576)
- SIRT3 protein promotes the reaction [Caffeine inhibits the reaction [2,2'-azobis(2-amidinopropane) results in increased phosphorylation of TP53 protein]] (PMID 30555576)
- Caffeine affects the reaction [SLC16A1 protein results in increased uptake of Butyrates] (PMID 19023563)
- Caffeine affects the reaction [SLC47A1 protein results in increased uptake of 1-Methyl-4-phenylpyridinium] (PMID 22419765)
- Caffeine affects the reaction [SLC47A2 protein results in increased uptake of 1-Methyl-4-phenylpyridinium] (PMID 22419765)
- SLC6A3 gene polymorphism affects the susceptibility to Caffeine (PMID 24403155)
- Caffeine inhibits the reaction [Doxorubicin results in increased degradation of SQSTM1 protein] (PMID 22927544)
- 2-(4-(2-carboxyethyl)phenethylamino)-5'-N-ethylcarboxamidoadenosine inhibits the reaction [Caffeine results in increased expression of SREBF2 mRNA] (PMID 30825513)
- Colforsin inhibits the reaction [Caffeine results in increased expression of SREBF2 mRNA] (PMID 30825513)
- Resveratrol inhibits the reaction [Caffeine results in increased expression of SREBF2 mRNA] (PMID 30825513)
- 2-(4-(2-carboxyethyl)phenethylamino)-5'-N-ethylcarboxamidoadenosine inhibits the reaction [Caffeine inhibits the reaction [2,2'-azobis(2-amidinopropane) results in increased phosphorylation of TP53 protein]] (PMID 30555576)
- 3-methyladenine inhibits the reaction [Caffeine inhibits the reaction [2,2'-azobis(2-amidinopropane) results in increased phosphorylation of TP53 protein]] (PMID 30555576)
- Caffeine inhibits the reaction [2,2'-azobis(2-amidinopropane) results in increased phosphorylation of TP53 protein] (PMID 30555576)
- Caffeine inhibits the reaction [2-(3'-methoxyphenyl)-6-pyrrolidinyl-4-quinazolinone results in increased phosphorylation of TP53 protein] (PMID 23523585)
- Caffeine inhibits the reaction [Bortezomib results in increased phosphorylation of TP53 protein] (PMID 12393500)
- Caffeine inhibits the reaction [Capsaicin results in increased phosphorylation of and results in increased activity of TP53 protein] (PMID 22226932)
- Caffeine inhibits the reaction [Cytarabine results in increased expression of TP53 protein] (PMID 17977830)
- Caffeine inhibits the reaction [Cytarabine results in increased phosphorylation of TP53 protein] (PMID 17977830)
- Caffeine inhibits the reaction [Decitabine results in increased expression of TP53 protein] (PMID 17977830)
- Caffeine inhibits the reaction [dorsomorphin results in increased expression of and results in increased phosphorylation of TP53 protein] (PMID 23274516)
- Caffeine inhibits the reaction [Doxorubicin results in increased expression of TP53 protein] (PMID 22927544)
- Caffeine inhibits the reaction [inuviscolide results in increased phosphorylation of TP53 protein] (PMID 17919456)
- Caffeine inhibits the reaction [kaempferol results in increased phosphorylation of TP53 protein] (PMID 19028473)
- Caffeine inhibits the reaction [Nitric Oxide results in increased phosphorylation of TP53 protein] (PMID 16024610)
- Caffeine inhibits the reaction [Oxaliplatin results in increased expression of TP53 protein modified form] (PMID 19735649)
- Caffeine inhibits the reaction [polyhexamethyleneguanidine results in increased phosphorylation of TP53 protein] (PMID 31168028)
- Caffeine inhibits the reaction [Silybin results in increased phosphorylation of TP53 protein] (PMID 16777994)
- Caffeine inhibits the reaction [spermine nitric oxide complex results in increased phosphorylation of TP53 protein] (PMID 16024610)
- Caffeine inhibits the reaction [tomentosin results in increased phosphorylation of TP53 protein] (PMID 17919456)
- Sirolimus promotes the reaction [Caffeine inhibits the reaction [2,2'-azobis(2-amidinopropane) results in increased phosphorylation of TP53 protein]] (PMID 30555576)
- Caffeine inhibits the reaction [Resveratrol results in increased expression of ULBP2 protein] (PMID 23445485)
- Caffeine inhibits the reaction [Resveratrol results in increased expression of ULBP3 protein] (PMID 23445485)
- XDH protein affects the metabolism of Caffeine (PMID 14586384, 14586387, 15199075)

Effects on cell and tissue processes:
- 2-(4-(2-carboxyethyl)phenethylamino)-5'-N-ethylcarboxamidoadenosine inhibits the reaction [Caffeine inhibits the reaction [[2,2'-azobis(2-amidinopropane) results in increased negative regulation of peptidyl-threonine phosphorylation] which results in decreased AMP-activated protein kinase activity]], in Skin, Melanocytes, Cell Line, Tumor (PMID 30555576)
- Caffeine inhibits the reaction [[2,2'-azobis(2-amidinopropane) results in increased negative regulation of peptidyl-threonine phosphorylation] which results in decreased AMP-activated protein kinase activity], in Skin, Melanocytes, Cell Line, Tumor (PMID 30555576)
- SIRT3 protein promotes the reaction [Caffeine inhibits the reaction [[2,2'-azobis(2-amidinopropane) results in increased negative regulation of peptidyl-threonine phosphorylation] which results in decreased AMP-activated protein kinase activity]], in Skin, Melanocytes, Cell Line, Tumor (PMID 30555576)
- AKT1 affects the reaction [Caffeine affects apoptotic process], in Skin, Keratinocytes (PMID 21561856)
- Caffeine affects apoptotic process, in Prostate, Cell Line, Tumor (PMID 10797495)
- Caffeine affects apoptotic process, in Keratinocytes, Cells, Cultured (PMID 19242509)
- Caffeine affects apoptotic process, in Skin, Keratinocytes (PMID 21561856)
- Caffeine affects the reaction [ATR protein affects apoptotic process], in Keratinocytes, Cells, Cultured (PMID 19242509)
- Caffeine inhibits the reaction [Camptothecin results in increased apoptotic process], in HL-60 Cells (PMID 8402636)
- Caffeine inhibits the reaction [Camptothecin results in increased apoptotic process], in B-Lymphocytes, Cell Line, Tumor (PMID 16351796)
- Caffeine inhibits the reaction [Daunorubicin results in increased apoptotic process], in Bone Marrow, Cell Line, Tumor (PMID 7593128)
- Caffeine inhibits the reaction [Oxidopamine results in increased apoptotic process], in Brain, Cell Line, Tumor (PMID 18201823)
- Caffeine inhibits the reaction [Rotenone results in increased apoptotic process], in Brain, Cell Line, Tumor (PMID 18201823)
- Caffeine inhibits the reaction [Topotecan results in increased apoptotic process], in HL-60 Cells (PMID 8402636)
- Caffeine promotes the reaction [Alprazolam results in increased apoptotic process], in HeLa Cells (PMID 19490937)
- Caffeine promotes the reaction [Alprazolam results in increased apoptotic process], in Myeloid Cells, Cell Line, Tumor (PMID 19490937)
- Caffeine promotes the reaction [Carboplatin results in increased apoptotic process], in Bone Marrow, Cell Line, Tumor (PMID 7593128)
- Caffeine promotes the reaction [Carboplatin results in increased apoptotic process], in Myeloid Progenitor Cells, Cell Line, Tumor (PMID 7593128)
- Caffeine promotes the reaction [Cisplatin results in increased apoptotic process], in Bone and Bones, Cell Line, Tumor (PMID 19996588)
- Caffeine promotes the reaction [MYC mutant form promotes the reaction [Cisplatin results in increased apoptotic process]], in Bone and Bones, Cell Line, Tumor (PMID 19996588)
- Caffeine results in decreased apoptotic process, in HL-60 Cells (PMID 9459166)
- Caffeine results in increased apoptotic process, in Bone Marrow, Cell Line, Tumor (PMID 12378022, 12811820)
- Caffeine results in increased apoptotic process, in Human Umbilical Vein Endothelial Cells (PMID 16522534)
- Caffeine results in increased apoptotic process, in Fibroblasts, Cells, Cultured (PMID 18440285)
- Caffeine results in increased apoptotic process, in Lung, Cell Line, Tumor (PMID 11835680)
- Caffeine results in increased apoptotic process, in Osteoblasts (PMID 19325779)
- Caffeine results in increased apoptotic process, in Neuroglia, Cell Line, Tumor (PMID 21229324)
- Ryanodine affects the reaction [Caffeine affects apoptotic process], in Prostate, Cell Line, Tumor (PMID 10797495)
- Caffeine results in decreased ATP biosynthetic process, in Hepatocytes, Cell Line, Tumor (PMID 29407385)
- Caffeine inhibits the reaction [Doxorubicin results in increased autophagy], in MCF-7 Cells (PMID 22927544)
- Caffeine results in increased autophagy, in Brain, Cell Line, Tumor (PMID 21081844)
- Caffeine results in increased calcium ion export across plasma membrane, in Embryonic Stem Cells, Myocytes, Cardiac (PMID 25799571)
- Diethylhexyl Phthalate inhibits the reaction [Caffeine results in increased calcium ion export across plasma membrane], in Embryonic Stem Cells, Myocytes, Cardiac (PMID 25799571)
- Caffeine results in increased calcium-mediated signaling, in Prostate, Cell Line, Tumor (PMID 10797495)
- Ryanodine inhibits the reaction [Caffeine results in increased calcium-mediated signaling], in Prostate, Cell Line, Tumor (PMID 10797495)
- Thapsigargin inhibits the reaction [Caffeine results in increased calcium-mediated signaling], in Prostate, Cell Line, Tumor (PMID 10797495)
- Caffeine inhibits the reaction [2-(4-(2-carboxyethyl)phenethylamino)-5'-N-ethylcarboxamidoadenosine results in increased cAMP biosynthetic process], in Skin, Melanocytes, Cell Line, Tumor (PMID 30555576)
- Caffeine results in decreased cAMP biosynthetic process, in Fetus, Hepatocytes, Cell Line (PMID 30825513)
- Caffeine inhibits the reaction [Bleomycin results in decreased cell cycle], in HeLa Cells (PMID 6449284)
- Caffeine inhibits the reaction [Camptothecin affects cell cycle], in HL-60 Cells (PMID 8402636)
- Caffeine inhibits the reaction [Carboplatin results in decreased cell cycle], in Bone Marrow, Cell Line, Tumor (PMID 7593128)
- Caffeine inhibits the reaction [Cisplatin results in decreased cell cycle], in Bone and Bones, Cell Line, Tumor (PMID 19996588)
- Caffeine inhibits the reaction [Daunorubicin results in decreased cell cycle], in Bone Marrow, Cell Line, Tumor (PMID 7593128)
- Caffeine inhibits the reaction [Doxorubicin results in decreased cell cycle], in HeLa Cells (PMID 6449284)
- Caffeine inhibits the reaction [Genistein results in decreased cell cycle], in Liver, Epithelial Cells (PMID 12791511)
- Caffeine inhibits the reaction [Genistein results in decreased cell cycle], in Hep G2 Cells (PMID 12791511)
